Ortholog: menadiol prenyltransferase
KEGG ortholog K00810
Symbol: UBIAD1
EC: 2.5.1.-

[Diseases]
* Schnyder corneal dystrophy (H00959)

[Functional classification]
* KEGG Orthology (KO) > Not Included in Pathway or Brite > Unclassified: metabolism > Enzymes with EC numbers

[Genes in model organisms]
* Homo sapiens (human): UBIAD1
* Mus musculus (house mouse): Ubiad1
* Drosophila melanogaster (fruit fly): heix
* Rattus norvegicus (rat): Ubiad1
* Danio rerio (zebrafish): ubiad1

[References]
* Nakagawa K et al. Identification of UBIAD1 as a novel human menaquinone-4 biosynthetic enzyme. Nature 468:117-21 (2010) PMID:20953171
* Okano T. A New Horizon in Vitamin K Research. Yakugaku Zasshi 136:1141-59 (2016) PMID:27477733
